1,1,1,3,3,3-hexafluoro-2-(2-fluoro-4'-((4-(pyridin-4-ylmethyl)piperazin-1-yl)methyl)-(1,1'-biphenyl)-4-yl)propan-2-ol
organism not stated, Comparative Toxicogenomics Database, MeSH C575715

1,1,1,3,3,3-hexafluoro-2-(2-fluoro-4'-((4-(pyridin-4-ylmethyl)piperazin-1-yl)methyl)-(1,1'-biphenyl)-4-yl)propan-2-ol results in decreased activity of protein:
- RORC (PMID 22292739)
